Organism: Arabidopsis thaliana
Category: Metabolite Pathway / Metabolic

## Description
Gibberellins (GAs) are a large class of tetracyclic diterpenoid plant hormones that regulate numerous growth and developmental processes, such as seed germination, organ elongation, and flowering induction. All known gibberellins share an ent-gibberellane skeleton and follow the same synthesis pathway. Biosynthesis begins in the plasmids via the terpenoid pathway and finishes in the endoplasmic reticulum and cytosol where they undergo modification until a biologically-active form is reached (GA1, GA3, GA4, or GA7). Gibberellins are named in the order that they are discovered (GA1 through GAn). Gibberellin biosynthesis via non C-3, non C-13 hydroxylation occurs in the cytosol and converts the inactive GA12 to the active GA4, and inactive GA36 and GA13. The first two reactions are catalyzed by gibberellin 20-oxidase, requiring Fe2+ and L-ascorbate as cofactors. It first converts gibberellin A12 into gibberellin A15 and then into gibberellin A24. Gibberellin A24 has three different fates. The first route involves the conversion of gibberellin A24 into gibberellin A9 by gibberellin 20-oxidase and then the subsequent conversion of gibberellin A9 into the active gibberellin A4 by gibberellin 3-oxidase. It requires Fe2+ and L-ascorbate as cofactors. The second route involves the conversion of gibberellin A24 into gibberellin A36 by gibberellin 3-oxidase. The third route involves the conversion of gibberellin A24 into gibberellin A25 by gibberellin 20-oxidase and then the subsequent conversion of gibberellin A25 into gibberellin A13 by a not yet elucidated gibberellin oxidase (coloured orange in the image).

## Proteins
gibberellin oxidase (?, Z0Z000); gibberellin 3-oxidase (GA3OX1, Q39103); gibberellin 20-oxidase (GA20OX1, Q39110)

## Metabolites
Carbon dioxide; Hydrogen Ion; Oxoglutaric acid; Oxygen; Succinic acid; Water; gibberellin A12; gibberellin A13; gibberellin A15; gibberellin A24; gibberellin A25; gibberellin A36; gibberellin A4; gibberellin A9

## Steps
1. Oxygen + gibberellin A12 + Oxoglutaric acid => Carbon dioxide + Succinic acid + gibberellin A15; catalyst: gibberellin 20-oxidase (GA20OX1); EC 1.14.11.-; in Cytosol
2. Oxygen + Oxoglutaric acid + gibberellin A15 => Carbon dioxide + Succinic acid + gibberellin A24 + Water; catalyst: gibberellin 20-oxidase (GA20OX1); in Cytosol
3. Oxygen + Oxoglutaric acid + gibberellin A24 => Hydrogen Ion + gibberellin A9 + Succinic acid + 2 Carbon dioxide; catalyst: gibberellin 20-oxidase (GA20OX1); in Cytosol
4. Oxygen + Oxoglutaric acid + gibberellin A9 => gibberellin A4 + Succinic acid + Carbon dioxide; catalyst: gibberellin 3-oxidase (GA3OX1); EC 1.4.11.-; in Cytosol
5. Oxygen + Oxoglutaric acid + gibberellin A24 => gibberellin A36 + Carbon dioxide + Succinic acid; catalyst: gibberellin 3-oxidase (GA3OX1); EC 1.4.11.-; in Cytosol
6. Oxygen + Oxoglutaric acid + gibberellin A24 => gibberellin A25 + Hydrogen Ion + Succinic acid + Carbon dioxide; catalyst: gibberellin 20-oxidase (GA20OX1); in Cytosol
7. Oxygen + Oxoglutaric acid + gibberellin A25 => gibberellin A13 + Succinic acid + Carbon dioxide; catalyst: gibberellin oxidase (?); in Cytosol

## Linked pathways
Gibberellin A12 Biosynthesis (SMP0012068) via gibberellin A12

## References
PMID 18173378, PMID 7630935, PMID 7604047, PMID 15923331, PMID 16460513, PMID 17277098, PMID 7756830

Pathway: Gibberellin Biosynthesis III (Non C-3, Non C-13 Hydroxylation) (SMP0012071, PW012933)